# sn-glycerol-1-phosphate dehydrogenase
EC 1.1.1.261
Class: Oxidoreductases > Acting on the CH-OH group of donors > With NAD+ or NADP+ as acceptor
Systematic name: sn-glycerol-1-phosphate:NAD(P)+ 2-oxidoreductase
Also called: glycerol-1-phosphate dehydrogenase [NAD(P)+]; sn-glycerol-1-phosphate:NAD+ oxidoreductase; G-1-P dehydrogenase; Gro1PDH; AraM

Reaction:
sn-glycerol 1-phosphate + NAD(P)+ = glycerone phosphate + NAD(P)H + H+

Reactions in KEGG:
sn-Glycerol 1-phosphate + NAD+ <=> Glycerone phosphate + NADH + H+ (R05679)
sn-Glycerol 1-phosphate + NADP+ <=> Glycerone phosphate + NADPH + H+ (R05680)

Substrates:
sn-glycerol 1-phosphate; NAD+; NADP+

Products:
glycerone phosphate; NADH; NADPH; H+

Pathways:
Glycerophospholipid metabolism (map00564)
Biosynthesis of secondary metabolites (map01110)

Comment:
This enzyme is found primarily as a Zn2+-dependent form in archaea but a Ni2+-dependent form has been found in Gram-positive bacteria [6]. The Zn2+-dependent metalloenzyme is responsible for the formation of archaea-specific sn-glycerol-1-phosphate, the first step in the biosynthesis of polar lipids in archaea. It is the enantiomer of sn-glycerol 3-phosphate, the form of glycerophosphate found in bacteria and eukaryotes. The other enzymes involved in the biosynthesis of polar lipids in archaea are EC 2.5.1.41 (phosphoglycerol geranylgeranyltransferase) and EC 2.5.1.42 (geranylgeranylglycerol-phosphate geranylgeranyltransferase), which together alkylate the hydroxy groups of glycerol 1-phosphate to give unsaturated archaetidic acid, which is acted upon by EC 2.7.7.67 (CDP-archaeol synthase) to form CDP-unsaturated archaeol. The final step in the pathway involves the addition of L-serine, with concomitant removal of CMP, leading to the production of unsaturated archaetidylserine [4]. Activity of the enzyme is stimulated by K+ [2].

Orthologs:
glycerol-1-phosphate dehydrogenase [NAD(P)+] (araM, egsA, K00096)

History:
EC 1.1.1.261 created 2000, modified 2009

References:
Nishihara M and Koga Y. sn-glycerol-1-phosphate dehydrogenase in Methanobacterium thermoautotrophicum: key enzyme in biosynthesis of the enantiomeric glycerophosphate backbone of ether phospholipids of archaebacteria. J Biochem 117:933-5 (1995) PMID:8586635
Nishihara M and Koga Y. Purification and properties of sn-glycerol-1-phosphate dehydrogenase from Methanobacterium thermoautotrophicum: characterization of the biosynthetic enzyme for the enantiomeric glycerophosphate backbone of ether polar lipids of Archaea. J Biochem 122:572-6 (1997) PMID:9348086
Koga Y et al. Did archaeal and bacterial cells arise independently from noncellular precursors? A hypothesis stating that the advent of membrane phospholipid with enantiomeric glycerophosphate backbones caused the separation of the two lines of descent. J Mol Evol 46:54-63 (1998) PMID:9419225
Morii H et al. CTP:2,3-di-O-geranylgeranyl-sn-glycero-1-phosphate cytidyltransferase in the methanogenic archaeon Methanothermobacter thermoautotrophicus. J Biol Chem 275:36568-74 (2000) PMID:10960477
Han JS and Ishikawa K. Active site of Zn(2+)-dependent sn-glycerol-1-phosphate dehydrogenase from Aeropyrum pernix K1. Archaea 1:311-7 (2005) PMID:15876564
Guldan H et al. Identification and characterization of a bacterial glycerol-1-phosphate dehydrogenase: Ni(2+)-dependent AraM from Bacillus subtilis. Biochemistry 47:7376-84 (2008) PMID:18558723
